A compound

Properties:
- Formula: C16H26N7O8P
- Exact mass: 475.1580
- Mol weight: 475.39

Reactions:
- ATP + L-Lysine <=> Diphosphate + this compound (R13535, EC 6.2.1.77)
- this compound + [L-Lysyl-carrier protein] <=> AMP + L-Lysyl-[L-lysyl-carrier protein] (R13536, EC 6.2.1.77)

The compound described above: (L-Lysyl)adenylate
KEGG compound C23065

Cross-references:
- PubChem: 513131716
